HOXC6: pathway-derived functional interactions
Reactome functional interaction network. Organism: Homo sapiens.

HOXC6 is acted on by [expression control] BCL11A, CTCF, EBF1, EP300, FOSL2, IRF4, MAX, MEF2A, MEF2C, NANOG, PAX5, POU5F1, SPI1, SRF, TCF12, ZEB1.